MNXR169805: reaction in the MetaNetX namespace

Reaction: diphosphate (MNXM11) + 12-hydroxy-(5Z,8Z,10E,14Z)-eicosatetraenoyl-CoA (MNXM163110) + AMP (MNXM728294) = ATP (MNXM3) + CoA (MNXM727276) + 12-hydroxy-(5Z,8Z,10E,14Z)-eicosatetraenoate (MNXM728285)
Mass and charge balanced.

The same reaction in each source database:
- Rhea 52112: 12-hydroxy-(5Z,8Z,10E,14Z)-eicosatetraenoate + ATP + CoA = 12-hydroxy-(5Z,8Z,10E,14Z)-eicosatetraenoyl-CoA + AMP + diphosphate
